Organism: Homo sapiens
Source: PhosphoSitePlus regulatory sites

Modified sites with a known effect (1):
- T440 phosphorylation: ANREECRtQEKVNAT | function: protein degradation; molecular association, regulation; ubiquitination | process: cell cycle regulation; carcinogenesis, induced; DNA repair, induced | protein binding: BARD1 (induced) | PMID 32726637

Protein: LARP7 (La ribonucleoprotein 7, transcriptional regulator)
Protein type: RNA-binding
UniProt: Q4G0J3
